Organism: Mandrillus sphinx (Mandrill) (Papio sphinx)

Member: Cytochrome c oxidase subunit 4 isoform 1, mitochondrial, gene COX4I1, UniProt O46587
  Location: Mitochondrion inner membrane; Single-pass membrane protein
  Function: Component of the cytochrome c oxidase, the last enzyme in the mitochondrial electron transport chain which drives oxidative phosphorylation. The respiratory chain contains 3 multisubunit complexes succinate dehydrogenase (complex II, CII), ubiquinol-cytochrome c oxidoreductase (cytochrome b-c1 complex, complex III, CIII) and cytochrome c oxidase (complex IV, CIV), that cooperate to transfer electrons derived from NADH and succinate to molecular oxygen, creating an electrochemical gradient over the inner membrane that drives transmembrane transport and the ATP synthase. Cytochrome c oxidase is the component of the respiratory chain that catalyzes the reduction of oxygen to water. Electrons originating from reduced cytochrome c in the intermembrane space (IMS) are transferred via the dinuclear copper A center (CU(A)) of subunit 2 and heme A of subunit 1 to the active site in subunit 1, a binuclear center (BNC) formed by heme A3 and copper B (CU(B)). The BNC reduces molecular oxygen to 2 water molecules using 4 electrons from cytochrome c in the IMS and 4 protons from the mitochondrial matrix.
  Evidence for the pathway: by similarity

Pathway: oxidative phosphorylation (energy metabolism) in Mandrillus sphinx (Mandrill) (Papio sphinx).
